Cysteine Metabolism in Escherichia coli BL21(DE3)
Subsystem of iECD_1391, a genome-scale metabolic model of Escherichia coli BL21(DE3). It holds 14 reactions and 25 genes.

reaction | equation | compartment | EC | gene rule | PMID
AMPTASECG: Alanyl aminopeptidase (cys-gly) | Cys Gly + H2O => L-Cysteine + Glycine | cytosol | 3.4.11.2, 3.4.13.18, 3.4.11.23, 3.4.11.1, 3.4.13.- | pepD or pepN or pepA or pepB | -
CYSDS: Cysteine Desulfhydrase | L-Cysteine + H2O => Hydrogen sulfide + Ammonium + Pyruvate | cytosol | 4.4.1.28, 4.4.1.8, 4.4.1.1 | tnaA or metC | -
CYSS: Cysteine synthase | O-Acetyl-L-serine + Hydrogen sulfide => Acetate + L-Cysteine + H+ | cytosol | 2.5.1.47, 2.5.1.65 | cysK or cysM | -
CYSDDS: D-cysteine desulfhydrase | D-Cysteine + H2O => Hydrogen sulfide + Ammonium + Pyruvate | cytosol | 4.4.1.15 | fliZ | -
CYSSADS: L-cysteine sulfinic acid desulfurase | 3-Sulfino-L-alanine + 2 H+ => L-Alanine + Sulfur dioxide | cytosol | 4.1.1.12, 4.4.1.1 | csdA | -
MCPST: 3-mercaptopyruvate sulfurtransferase | Hydrogen cyanide + Mercaptopyruvate => H+ + Pyruvate + Thiocyanate | cytosol | 2.8.1.2 | sseA | -
SADT2: Sulfate adenyltransferase | ATP + GTP + H2O + Sulfate => Adenosine 5'-phosphosulfate + GDP + Phosphate + Diphosphate | cytosol | 2.7.7.4 | cysN and cysD | -
ADSK: Adenylyl-sulfate kinase | Adenosine 5'-phosphosulfate + ATP => ADP + H+ + 3'-Phosphoadenylyl sulfate | cytosol | 2.7.1.25 | cysC | -
PAPSR: Phosphoadenylyl-sulfate reductase (thioredoxin) | 3'-Phosphoadenylyl sulfate + Reduced thioredoxin => 2 H+ + Adenosine 3',5'-bisphosphate + Sulfite + Oxidized thioredoxin | cytosol | 1.8.4.8 | (cysH and trxC) or (cysH and trxA) | -
BPNT: 3',5'-bisphosphate nucleotidase | H2O + Adenosine 3',5'-bisphosphate => AMP + Phosphate | cytosol | 3.1.3.7, 3.1.3.97 | cysQ | -
SULR: Sulfite reductase (NADPH2) | 5 H+ + 3 NADPH + Sulfite => 3 H2O + Hydrogen sulfide + 3 NADP+ | cytosol | 1.8.1.2 | cysI and cysJ | -
PAPSR2: Phosphoadenylyl-sulfate reductase (glutaredoxin) | Glutaredoxin (reduced) + 3'-Phosphoadenylyl sulfate => Glutaredoxin (oxidized) + 2 H+ + Adenosine 3',5'-bisphosphate + Sulfite | cytosol | 1.8.4.8 | (cysH and grxA) or (cysH and grxB) or (cysH and ydhD) or (cysH and grxC) | -
SERAT: Serine O-acetyltransferase | Acetyl-CoA + L-Serine <=> O-Acetyl-L-serine + CoA | cytosol | 2.3.1.30 | cysE | -
SCYSSL: S-sulfo-L-cysteine sulfite lyase | 2 Reduced glutathione + S-Sulfo-L-cysteine => L-Cysteine + Oxidized glutathione + H+ + Sulfite | cytosol | - | - | -